EC 4.2.1.148: 2-methylfumaryl-CoA hydratase (BRENDA)
Reaction: (2R,3S)-2-methylmalyl-CoA = 2-methylfumaryl-CoA + H2O
Class: Lyases > Carbon-oxygen lyases > Hydro-lyases
Synonyms: erythro-beta-methylmalonyl-CoA hydrolyase, MCD, mesaconyl-C1-CoA hydratase, mesaconyl-CoA hydratase, mesaconyl-coenzyme A hydratase
BRENDA pathways: ethylmalonyl-CoA pathway; methylaspartate cycle
KEGG pathways: C5-Branched dibasic acid metabolism; Glyoxylate and dicarboxylate metabolism; Microbial metabolism in diverse environments
MetaCyc pathways: crotonyl-CoA/ethylmalonyl-CoA/hydroxybutyryl-CoA cycle (engineered); ethylmalonyl-CoA pathway; glyoxylate assimilation; methylaspartate cycle

Zarzycki, J.; Schlichting, A.; Strychalsky, N.; Muller, M.; Alber, B.E.; Fuchs, G. Mesaconyl-coenzyme A hydratase, a new enzyme of two central carbon metabolic pathways in bacteria (2008), J. Bacteriol., 190, 1366-1374.
Organisms: Cereibacter sphaeroides, Chloroflexus aurantiacus
Protein: mch (A9WC34) [Chloroflexus aurantiacus]
Natural substrates and products: (2R,3S)-2-methylmalyl-CoA <=> 2-methylfumaryl-CoA + H2O (the enzyme is part of the 3-hydroxypropanoate cycle for carbon assimilation) [Cereibacter sphaeroides, Chloroflexus aurantiacus]
Substrates and products: (2R,3S)-2-methylmalyl-CoA <=> 2-methylfumaryl-CoA + H2O ((2R,3S)-2-methylmalyl-CoA i.e. L-erythro-beta-methylmalyl-CoA = (2R,3S)-2-methyl-3-carboxy-3-hydroxypropanoyl-CoA; product: 2-methylfumaryl-CoA i.e. (E)-3-carboxy-2-methylprop-2-enoyl-CoA) [Cereibacter sphaeroides, Chloroflexus aurantiacus]
kcat: 1700 s-1 for (2R,3S)-2-methylmalyl-CoA (55°C, pH not specified in the publication, dehydration of erythro-beta-methylmalyl-CoA to mesaconyl-CoA) [Chloroflexus aurantiacus]; 1900 s-1 for (2R,3S)-2-methylmalyl-CoA (30°C, pH not specified in the publication, dehydration of erythro-beta-methylmalyl-CoA to mesaconyl-CoA) [Cereibacter sphaeroides]
Specific activity: 1300 µmol/min/mg (55°C, pH not specified in the publication, dehydration of erythro-beta-methylmalyl-CoA to mesaconyl-CoA) [Chloroflexus aurantiacus]; 1400 µmol/min/mg (30°C, pH not specified in the publication, dehydration of erythro-beta-methylmalyl-CoA to mesaconyl-CoA) [Cereibacter sphaeroides]
Function: physiological function (the enzyme is part of the 3-hydroxypropanoate cycle for carbon assimilation) [Cereibacter sphaeroides, Chloroflexus aurantiacus]
Subunits: dimer (2 * 40000, SDS-PAGE) [Cereibacter sphaeroides, Chloroflexus aurantiacus]; dimer (2 *37000, calculated from sequence) [Cereibacter sphaeroides]; dimer (2 *38000, calculated from sequence) [Chloroflexus aurantiacus]
Molecular weight: 40000 Da (2 * 40000, SDS-PAGE) [Cereibacter sphaeroides, Chloroflexus aurantiacus]; 80000 Da (gel filtration) [Cereibacter sphaeroides, Chloroflexus aurantiacus]
pH optimum: 7.5 [Cereibacter sphaeroides, Chloroflexus aurantiacus]
pH range: 6.5-8.5 (half-maximal activity at pH 6.5 and pH 8.5) [Cereibacter sphaeroides, Chloroflexus aurantiacus]
Cloning: heterologously expressed in Escherichia coli [Cereibacter sphaeroides, Chloroflexus aurantiacus]
Names used: erythro-beta-methylmalonyl-CoA hydrolyase [Cereibacter sphaeroides, Chloroflexus aurantiacus]; MCD [Cereibacter sphaeroides, Chloroflexus aurantiacus]; mesaconyl-C1-CoA hydratase [Cereibacter sphaeroides, Chloroflexus aurantiacus]; mesaconyl-CoA hydratase [Cereibacter sphaeroides, Chloroflexus aurantiacus]; mesaconyl-coenzyme A hydratase (ambiguous) [Cereibacter sphaeroides, Chloroflexus aurantiacus]

Borjian, F.; Johnsen, U.; Schoenheit, P.; Berg, I.A. Succinyl-CoA mesaconate CoA-transferase and mesaconyl-CoA hydratase, enzymes of the methylaspartate cycle in Haloarcula hispanica (2017), Front. Microbiol., 8, 1683 .
Organisms: Haloarcula hispanica, Haloarcula hispanica ATCC 33960 / DSM 4426 / JCM 8911 / NBRC 102182 / NCIMB 2187 / VKM B-1755, Haloarcula hispanica DSM 4426
Protein: mch (G0HQ35) [Haloarcula hispanica, Haloarcula hispanica ATCC 33960 / DSM 4426 / JCM 8911 / NBRC 102182 / NCIMB 2187 / VKM B-1755, Haloarcula hispanica DSM 4426]
Natural substrates and products: 2-methylfumaryl-CoA + H2O -> (2R,3S)-2-methylmalyl-CoA (i.e. mesaconyl-CoA. The enzyme catalyzes a reaction in the methylaspartate cycle) [Haloarcula hispanica, Haloarcula hispanica ATCC 33960 / DSM 4426 / JCM 8911 / NBRC 102182 / NCIMB 2187 / VKM B-1755, Haloarcula hispanica DSM 4426]; mesaconyl-C1-CoA <=> (2R,3S)-2-methyl-3-hydroxysuccinyl-C1-CoA + H2O (the physiological substrate is mesaconyl-C1-CoA) [Haloarcula hispanica, Haloarcula hispanica ATCC 33960 / DSM 4426 / JCM 8911 / NBRC 102182 / NCIMB 2187 / VKM B-1755, Haloarcula hispanica DSM 4426]
Substrates and products: (2R,3S)-2-methyl-3-hydroxysuccinyl-C4-CoA + H2O <=> 3-methylfumaryl-CoA + H2O (i.e. (S)-citramalyl-CoA) [Haloarcula hispanica]; (2R,3S)-2-methylmalyl-CoA <=> 2-methylfumaryl-CoA + H2O (the equilibrium of the reaction is on the side of (2R,3S)-2-methylmalyl-CoA) [Haloarcula hispanica, Haloarcula hispanica ATCC 33960 / DSM 4426 / JCM 8911 / NBRC 102182 / NCIMB 2187 / VKM B-1755, Haloarcula hispanica DSM 4426]; (S)-citramalyl-CoA <=> 3-methylfumaryl-CoA + H2O [Haloarcula hispanica]; (S)-malyl-CoA <=> fumaryl-CoA + H2O [Haloarcula hispanica]; 2-methylfumaryl-CoA + H2O <=> (2R,3S)-2-methylmalyl-CoA (i.e. mesaconyl-CoA, i.e. mesaconyl-C1-CoA. The equilibrium of the reaction is on the side of (2R,3S)-2-methylmalyl-CoA) [Haloarcula hispanica, Haloarcula hispanica ATCC 33960 / DSM 4426 / JCM 8911 / NBRC 102182 / NCIMB 2187 / VKM B-1755, Haloarcula hispanica DSM 4426]; 3-methylfumaryl-CoA + H2O <=> (S)-citramalyl-CoA (i.e. mesaconyl-C4-CoA) [Haloarcula hispanica]; fumaryl-CoA + H2O <=> (S)-malyl-CoA [Haloarcula hispanica]; mesaconyl-C1-CoA <=> (2R,3S)-2-methyl-3-hydroxysuccinyl-C1-CoA + H2O (hydration of mesaconyl-C1-CoA to (2R,3S)-2-methyl-3-hydroxysuccinyl-C1-CoA (erythro-beta-methylmalyl-CoA), EC 4.2.1.148. The activity for hydration of mesaconyl-C1-CoA is an order of magnitude higher for the reverse reaction of beta-methylmalyl-CoA dehydration) [Haloarcula hispanica]; mesaconyl-C4-CoA + H2O <=> (2R,3S)-2-methyl-3-hydroxysuccinyl-C4-CoA + H2O (EC 4.2.1.153) [Haloarcula hispanica]; recombinant mesaconyl-CoA hydratase has a 3.5fold bias for the physiological substrate, mesaconyl-C1-CoA, compared to mesaconyl-C4-CoA. The enzyme is also active with mesaconyl-C4-CoA, (S)-citramalyl-CoA and (S)-malyl-CoA, and virtually has no activity with other tested enoyl-CoA/3-hydroxyacyl-CoA compounds. The enzyme activity is an order of magnitude higher for mesaconyl-C1-CoA/beta-methylmalyl-CoA compared to other substrates [Haloarcula hispanica, Haloarcula hispanica ATCC 33960 / DSM 4426 / JCM 8911 / NBRC 102182 / NCIMB 2187 / VKM B-1755, Haloarcula hispanica DSM 4426]
Metals and ions: KCl (the enzyme is dependent on the presence of KCl and shows highest activity at 0.5 M KCl. With 82% of activity at 4 M KCl, whereas the activity dropps severely at 0.1 M KCl) [Haloarcula hispanica]; no requirement for divalent cations [Haloarcula hispanica]
Inhibitors (-): CaCl2 (18% inhibition at 5 mM; 5 mM, 18% inhibition) [Haloarcula hispanica]; CoCl2 (40% inhibition at 5 mM; 5 mM, 34% inhibition) [Haloarcula hispanica]; MgCl2 (11% inhibition at 5 mM; 5 mM, 11% inhibition) [Haloarcula hispanica]; MnCl2 (22% inhibition at 5 mM; 5 mM, 22% inhibition) [Haloarcula hispanica]; no inhibition by EDTA; no inhibition by EDTA at 2 mM [Haloarcula hispanica]; NiCl2 (34% inhibition at 5 mM; 5 mM, 40% inhibition) [Haloarcula hispanica]
KM: 0.18 mM for 3-methylfumaryl-CoA (37°C, pH 7.8) [Haloarcula hispanica]; 0.32 mM for (S)-malyl-CoA (37°C, pH 7.8) [Haloarcula hispanica]; 0.35 mM for (2R,3S)-2-methylmalyl-CoA (37°C, pH 7.8) [Haloarcula hispanica]; 1 mM for 2-methylfumaryl-CoA (37°C, pH 7.8) [Haloarcula hispanica]; 2.6 mM for (S)-citramalyl-CoA (37°C, pH 7.8) [Haloarcula hispanica]
kcat/KM: 0.2 mM-1 s-1 for (S)-citramalyl-CoA (37°C, pH 7.8) [Haloarcula hispanica]; 2 mM-1 s-1 for 3-methylfumaryl-CoA (37°C, pH 7.8) [Haloarcula hispanica]; 3.8 mM-1 s-1 for (S)-malyl-CoA (37°C, pH 7.8) [Haloarcula hispanica]; 6.9 mM-1 s-1 for 2-methylfumaryl-CoA (37°C, pH 7.8) [Haloarcula hispanica]; 254 mM-1 s-1 for (2R,3S)-2-methylmalyl-CoA (37°C, pH 7.8) [Haloarcula hispanica]
Specific activity: 157 µmol/min/mg (37°C, pH 7.8) [Haloarcula hispanica]; 157 µmol/min/mg (purified recombinant His-tagged enzyme, substrate mesaconyl-C1-CoA, pH 7.8, 37°C) [Haloarcula hispanica]
Function: evolution (the mch gene is mainly transmitted vertically among haloarchaea) [Haloarcula hispanica]; evolution (the methylaspartate cycle is discovered in Haloarcula spp. and operates in about 40% of sequenced haloarchaea. Mesaconate CoA-transferase and mesaconyl-CoA hydratase are the characteristic enzymes of this cycle. Phylogenetic analysis) [Haloarcula hispanica]; metabolism (mesaconate (methylfumarate) that needs to be activated to mesaconyl-C1-CoA and hydrated to beta-methylmalyl-CoA in the methylaspartate cycle as part of the anaplerotic pathway for the conversion of acetyl-CoA into cellular building blocks. The cleavage of beta-methylmalyl-CoA results in the formation of propionyl-CoA and glyoxylate. The carboxylation of propionyl-CoA and the condensation of glyoxylate with another acetyl-CoA molecule give rise to two C4-dicarboxylic acids, thus regenerating the initial acetyl-CoA acceptor and forming malate, its final product. The methylaspartate cycle, overview) [Haloarcula hispanica]; metabolism (the enzyme catalyzes a reaction in the methylaspartate cycle) [Haloarcula hispanica]
Subunits: dimer (2 * 43000, recombinant His-tagged enzyme, SDS-PAGE, 2 * 41000, about, sequence calculation) [Haloarcula hispanica]; homodimer (2 * 43000, SDS-PAGE) [Haloarcula hispanica]; haloarchaeal Mch consists of two (R)-specific enoyl-CoA hydratase domains [Haloarcula hispanica]
Molecular weight: 86000 Da (gel filtration) [Haloarcula hispanica]; 86000 Da (recombinant His-tagged enzyme, gel filtration) [Haloarcula hispanica]
pH optimum: 7.8 (assay at) [Haloarcula hispanica]
Temperature optimum: 37 °C (assay at) [Haloarcula hispanica]
pI: 4.7 (calculated from sequence) [Haloarcula hispanica]
Storage: -20°C, purified recombinant enzyme, 50 mM Tris/HCl, pH 8.0, 2 M KCl, 3 weeks, complete loss of activity [Haloarcula hispanica]; 4°C, purified recombinant enzyme, 50 mM Tris/HCl, pH 8.0, 2 M KCl, 3 weeks, loss of 70-80% activity [Haloarcula hispanica]
Cloning: gene Hah_1340, phylogenetic analysis, recombinant expression of soluble His-tagged enzyme in Haloferax volcanii strain H1209 [Haloarcula hispanica]; Haloferax volcanii strain H1209 is used for the heterologous expression of the Haloarcula hispanica proteins [Haloarcula hispanica]
Purification: recombinant His-tagged enzyme 427fold from Haloferax volcanii strain H1209 by nickel affinity chromatography and gel filtration [Haloarcula hispanica]
Names used: Hah_1340 [Haloarcula hispanica]; Mch [Haloarcula hispanica]; mesaconyl-CoA hydratase [Haloarcula hispanica]; cf. EC 4.2.1.153 [Haloarcula hispanica]